An enzyme

Name of this enzyme: Deleted entry
EC 3.4.99.18
Class: Hydrolases > Acting on peptide bonds (peptidases) > Endopeptidases of unknown catalytic mechanism (sub-subclass is currently empty)

## Comment
Deleted entry: pinguinain

## History
EC 3.4.99.18 created 1972, deleted 1992
